Resveratrol (part 7 of 12)
Rattus norvegicus, Comparative Toxicogenomics Database, MeSH D000077185

- Resveratrol affects the reaction [lipopolysaccharide, Escherichia coli O111 B4 results in increased expression of SELL mRNA] (PMID 15734790)
- Resveratrol affects the reaction [lipopolysaccharide, Escherichia coli O111 B4 results in increased expression of SELP mRNA] (PMID 15734790)
- Resveratrol inhibits the reaction [Cholesterol, Dietary results in increased expression of SELP protein] (PMID 21574786)
- [Resveratrol co-treated with Streptozocin] results in decreased expression of SERPINA6 mRNA (PMID 25905778)
- [Resveratrol co-treated with Streptozocin] results in increased expression of SERPINA7 mRNA (PMID 25905778)
- Resveratrol inhibits the reaction [Fructose results in increased expression of SERPINE1 protein] (PMID 25108154)
- [Resveratrol co-treated with Streptozocin] results in increased expression of SH3GLB1 mRNA (PMID 25905778)
- bafilomycin A1 inhibits the reaction [Resveratrol inhibits the reaction [Hydrogen Peroxide results in decreased expression of SIRT1 protein]] (PMID 24889822)
- dorsomorphin inhibits the reaction [Resveratrol promotes the reaction [Pilocarpine results in increased expression of SIRT1 protein]] (PMID 23211629)
- N-(4-(1-benzoylpiperidin-4-yl)butyl)-3-(pyridin-3-yl)acrylamide inhibits the reaction [Resveratrol inhibits the reaction [Ethanol results in decreased expression of SIRT1 mRNA]] (PMID 32087266)
- N-(4-(1-benzoylpiperidin-4-yl)butyl)-3-(pyridin-3-yl)acrylamide inhibits the reaction [Resveratrol inhibits the reaction [Ethanol results in decreased expression of SIRT1 protein]] (PMID 32087266)
- [Niacinamide co-treated with Resveratrol] promotes the reaction [[Ethanol co-treated with Aflatoxin B1] results in increased expression of SIRT1 mRNA] (PMID 32894639)
- Niacinamide inhibits the reaction [Resveratrol promotes the reaction [Pilocarpine results in increased expression of SIRT1 protein]] (PMID 23211629)
- Niacinamide inhibits the reaction [Resveratrol results in increased expression of SIRT1 mRNA] (PMID 23891692)
- Niacinamide inhibits the reaction [Resveratrol results in increased expression of SIRT1 protein] (PMID 23891692)
- [Niacinamide results in decreased activity of SIRT1 protein] which results in decreased susceptibility to Resveratrol (PMID 25108154)
- Resveratrol binds to and results in increased activity of SIRT1 protein (PMID 18239056, 22968147)
- [Resveratrol co-treated with 1-Methyl-4-phenylpyridinium] results in increased expression of SIRT1 mRNA (PMID 17583434)
- [Resveratrol co-treated with Niacinamide] promotes the reaction [[Ethanol co-treated with Aflatoxin B1] results in increased expression of SIRT1 protein] (PMID 32894639)
- Resveratrol inhibits the reaction [Cadmium Chloride results in decreased expression of and results in decreased activity of SIRT1 protein] (PMID 31433112)
- Resveratrol inhibits the reaction [Cadmium Chloride results in decreased expression of SIRT1 protein] (PMID 36493885)
- Resveratrol inhibits the reaction [[Cholesterol co-treated with Ergosterol] results in decreased expression of SIRT1 mRNA] (PMID 25833014)
- Resveratrol inhibits the reaction [chromium hexavalent ion results in decreased expression of SIRT1 mRNA] (PMID 35024197)
- Resveratrol inhibits the reaction [Diazinon results in decreased expression of SIRT1 mRNA] (PMID 35403302)
- Resveratrol inhibits the reaction [[Dietary Fats co-treated with Dietary Sucrose] results in decreased expression of SIRT1 mRNA] (PMID 22284404)
- Resveratrol inhibits the reaction [[Dietary Fats co-treated with Dietary Sucrose] results in decreased expression of SIRT1 protein] (PMID 22284404)
- Resveratrol inhibits the reaction [Dietary Fats results in decreased activity of SIRT1 protein] (PMID 21632075)
- Resveratrol inhibits the reaction [Dietary Fats results in decreased expression of SIRT1 mRNA] (PMID 25849131)
- Resveratrol inhibits the reaction [Dietary Fats results in decreased expression of SIRT1 protein] (PMID 25228148, 25686565, 25849131)
- Resveratrol inhibits the reaction [Ethanol results in decreased expression of SIRT1 mRNA] (PMID 32087266)
- Resveratrol inhibits the reaction [Ethanol results in decreased expression of SIRT1 protein] (PMID 32087266)
- Resveratrol inhibits the reaction [Ethanol results in increased expression of SIRT1 mRNA] (PMID 18793633)
- Resveratrol inhibits the reaction [Fenitrothion results in decreased expression of SIRT1 mRNA] (PMID 34968465)
- Resveratrol inhibits the reaction [Fructose results in decreased expression of SIRT1 mRNA] (PMID 26488877)
- Resveratrol inhibits the reaction [Fructose results in decreased expression of SIRT1 protein] (PMID 25108154)
- Resveratrol inhibits the reaction [Glucose results in decreased expression of SIRT1 protein] (PMID 22561310, 26891083)
- Resveratrol inhibits the reaction [High Fructose Corn Syrup results in decreased expression of SIRT1 mRNA] (PMID 25238689)
- Resveratrol inhibits the reaction [High Fructose Corn Syrup results in decreased expression of SIRT1 protein] (PMID 25238689)
- Resveratrol inhibits the reaction [Hydrogen Peroxide results in decreased expression of SIRT1 protein] (PMID 23891692)
- Resveratrol inhibits the reaction [[lead acetate results in increased abundance of Lead] which results in decreased expression of SIRT1 mRNA] (PMID 33978298)
- Resveratrol inhibits the reaction [[lead acetate results in increased abundance of Lead] which results in decreased expression of SIRT1 protein] (PMID 33978298)
- Resveratrol inhibits the reaction [Oxygen deficiency results in decreased expression of SIRT1 mRNA] (PMID 25352008)
- Resveratrol inhibits the reaction [Oxygen deficiency results in decreased expression of SIRT1 protein] (PMID 25352008)
- Resveratrol inhibits the reaction [Palmitic Acid results in decreased expression of SIRT1 mRNA] (PMID 22968147)
- Resveratrol inhibits the reaction [Smoke results in decreased expression of SIRT1 protein] (PMID 36183783)
- Resveratrol inhibits the reaction [Streptozocin results in decreased expression of SIRT1 mRNA] (PMID 22733486, 24740756)
- Resveratrol inhibits the reaction [Streptozocin results in decreased expression of SIRT1 protein] (PMID 23792339, 24740756)
- Resveratrol inhibits the reaction [[Tobacco Smoke Pollution co-treated with Lipopolysaccharides] results in decreased expression of SIRT1 mRNA] (PMID 24289075)
- Resveratrol inhibits the reaction [[Tobacco Smoke Pollution co-treated with Lipopolysaccharides] results in decreased expression of SIRT1 protein] (PMID 24289075)
- Resveratrol inhibits the reaction [Tobacco Smoke Pollution results in decreased expression of SIRT1 protein] (PMID 36183783)
- Resveratrol promotes the reaction [[Ethanol co-treated with Aflatoxin B1] results in increased expression of SIRT1 mRNA] (PMID 32894639)
- Resveratrol promotes the reaction [[Ethanol co-treated with Aflatoxin B1] results in increased expression of SIRT1 protein] (PMID 32894639)
- Resveratrol promotes the reaction [Pilocarpine results in increased expression of SIRT1 protein] (PMID 23211629)
- Resveratrol promotes the reaction [Tobacco Smoke Pollution results in increased expression of SIRT1 mRNA] (PMID 18424637)
- Resveratrol results in increased expression of and results in increased activity of SIRT1 protein (PMID 24395567)
- SIRT1 protein affects the reaction [Resveratrol inhibits the reaction [Glucose results in increased expression of TGFB1 protein]] (PMID 26891083)
- SIRT1 protein affects the reaction [Resveratrol inhibits the reaction [Glucose results in increased expression of VEGFA protein]] (PMID 26891083)
- SIRT1 protein affects the susceptibility to Resveratrol (PMID 20651248)
- SIRT1 protein promotes the reaction [Resveratrol inhibits the reaction [Hydrogen Peroxide results in increased expression of SQSTM1 protein]] (PMID 24889822)
- SIRT1 protein promotes the reaction [Resveratrol inhibits the reaction [Tobacco Smoke Pollution results in increased abundance of Hydrogen Peroxide]] (PMID 18424637)
- SIRT1 protein promotes the reaction [Resveratrol inhibits the reaction [Tobacco Smoke Pollution results in increased abundance of Superoxides]] (PMID 18424637)
- SIRT1 protein promotes the reaction [Resveratrol inhibits the reaction [Tobacco Smoke Pollution results in increased expression of TNF mRNA]] (PMID 18424637)
- SIRT1 protein results in increased susceptibility to Resveratrol (PMID 22561310, 24889822, 26307266)
- sirtinol inhibits the reaction [Resveratrol results in increased expression of and results in increased activity of SIRT1 protein] (PMID 24395567)
- [Streptozocin co-treated with Resveratrol co-treated with Ramipril] results in increased expression of SIRT1 protein (PMID 31062909)
- [Streptozocin co-treated with Resveratrol] results in increased expression of SIRT1 protein (PMID 31062909)
- Resveratrol inhibits the reaction [Dietary Fats results in decreased expression of SIRT3 protein] (PMID 25686565)
- Resveratrol inhibits the reaction [Ethanol results in increased expression of SIRT3 mRNA] (PMID 18793633)
- Resveratrol results in decreased expression of and results in decreased activity of SLC10A2 protein (PMID 24498857)
- Resveratrol results in decreased expression of and results in decreased activity of SLC10A2 protein mutant form (PMID 24498857)
- [Resveratrol co-treated with Streptozocin] results in increased expression of SLC15A3 mRNA (PMID 25905778)
- Resveratrol inhibits the reaction [Oxidopamine results in decreased expression of SLC18A2 protein] (PMID 34302886)
- Resveratrol inhibits the reaction [Ammonia results in decreased expression of SLC1A1 protein] (PMID 26318273)
- Resveratrol inhibits the reaction [[Oxygen deficiency co-treated with Blood Glucose deficiency] results in decreased expression of SLC1A2 protein] (PMID 25727173)
- Resveratrol inhibits the reaction [Glucose results in decreased expression of SLC1A3 mRNA] (PMID 26677078)
- Resveratrol inhibits the reaction [Glucose results in decreased expression of SLC1A3 protein] (PMID 26677078)
- Resveratrol inhibits the reaction [Streptozocin results in decreased expression of SLC1A3 mRNA] (PMID 26677078)
- Resveratrol inhibits the reaction [Streptozocin results in decreased expression of SLC1A3 protein] (PMID 26677078)
- Resveratrol inhibits the reaction [bisphenol A results in decreased expression of SLC2A2 mRNA] (PMID 37570835)
- Resveratrol inhibits the reaction [Oxygen deficiency results in increased expression of SLC2A2 protein] (PMID 25352008)
- Fulvestrant inhibits the reaction [[Resveratrol results in increased localization of SLC2A4 protein] which results in increased uptake of Glucose] (PMID 18426865)
- [Indinavir results in decreased activity of SLC2A4 protein] inhibits the reaction [Resveratrol results in increased uptake of Deoxyglucose] (PMID 18601907)
- Resveratrol inhibits the reaction [bisphenol A results in decreased expression of SLC2A4 protein] (PMID 37570835)
- Resveratrol inhibits the reaction [Streptozocin results in decreased expression of SLC2A4 protein] (PMID 18266981)
- [Resveratrol results in increased localization of SLC2A4 protein] which results in increased uptake of Glucose (PMID 18426865)
- SLC2A4 protein promotes the reaction [Resveratrol results in increased uptake of Deoxyglucose] (PMID 18601907)
- Resveratrol inhibits the reaction [bisphenol A results in increased expression of SLC3A1 protein] (PMID 37570835)
- Resveratrol inhibits the reaction [Oxidopamine results in increased expression of SLC6A3 protein] (PMID 34302886)
- [Resveratrol co-treated with Streptozocin] results in increased expression of SLC6A6 mRNA (PMID 25905778)
- [Resveratrol co-treated with Streptozocin] results in increased expression of SLC7A7 mRNA (PMID 25905778)
- benzoylcarbonyl-aspartyl-glutamyl-valyl-aspartyl-fluoromethyl ketone inhibits the reaction [Resveratrol results in decreased expression of SLC9A1 protein] (PMID 18951995)
- [Resveratrol results in increased abundance of Hydrogen Peroxide] which results in decreased expression of SLC9A1 protein (PMID 18951995)
- Resveratrol inhibits the reaction [Streptozocin results in increased phosphorylation of SMAD2 protein] (PMID 21300041)
- [Streptozocin co-treated with Resveratrol co-treated with Ramipril] results in decreased phosphorylation of SMAD2 protein (PMID 31062909)
- Resveratrol inhibits the reaction [Streptozocin results in increased phosphorylation of SMAD3 protein] (PMID 21300041)
- cyclopamine inhibits the reaction [Resveratrol results in increased expression of SMO protein] (PMID 24464877)
- Resveratrol results in increased expression of and affects the localization of SMO protein (PMID 24464877)
- Resveratrol inhibits the reaction [[Streptozocin co-treated with Niacinamide] results in decreased expression of SNAP23 mRNA] (PMID 25999625)
- [Dietary Fats co-treated with Resveratrol] affects the expression of SOCS3 mRNA (PMID 26055348)
- [Fenofibrate co-treated with Resveratrol] inhibits the reaction [Fructose results in increased expression of SOCS3 mRNA] (PMID 26973390)
- Resveratrol inhibits the reaction [Dietary Fats results in increased expression of SOCS3 protein] (PMID 26055348)
- Resveratrol inhibits the reaction [Fructose results in increased expression of SOCS3 mRNA] (PMID 26973390)
- Resveratrol analog inhibits the reaction [bisphenol A results in decreased expression of SOD1 mRNA] (PMID 34067838)
- [Resveratrol co-treated with Streptozocin] results in decreased expression of and results in decreased activity of SOD1 protein (PMID 25905778)
- [Resveratrol co-treated with Streptozocin] results in decreased expression of SOD1 mRNA (PMID 25905778)
- Resveratrol inhibits the reaction [Paraquat results in decreased activity of SOD1 protein] (PMID 35236239)
- Resveratrol inhibits the reaction [Streptozocin results in increased expression of SOD1 protein] (PMID 23786522)
- Niacinamide inhibits the reaction [Resveratrol results in increased expression of SOD2 mRNA] (PMID 23891692)
- Resveratrol analog inhibits the reaction [bisphenol A results in decreased expression of SOD2 mRNA] (PMID 34067838)
- Resveratrol inhibits the reaction [chromium hexavalent ion results in decreased expression of SOD2 mRNA] (PMID 35024197)
- Resveratrol inhibits the reaction [chromium hexavalent ion results in decreased expression of SOD2 protein] (PMID 35024197)
- Resveratrol results in increased expression of and results in increased activity of SOD2 protein (PMID 20861279, 25905778)
- Resveratrol inhibits the reaction [Estradiol results in decreased expression of SOD3 mRNA] (PMID 24894866)
- Resveratrol inhibits the reaction [Estradiol results in decreased expression of SOD3 protein] (PMID 24894866)
- Resveratrol inhibits the reaction [Oxazolone results in increased activity of SPHK1 protein] (PMID 24055189)
- Resveratrol inhibits the reaction [Tetrachlorodibenzodioxin results in decreased expression of SPP1 mRNA] (PMID 11018766)
- [Resveratrol co-treated with Streptozocin] results in increased expression of SPSB4 mRNA (PMID 25905778)
- Chloroquine promotes the reaction [Resveratrol promotes the reaction [Glucose results in increased expression of SQSTM1 protein]] (PMID 28713934)
- Resveratrol affects the reaction [Benzo(a)pyrene affects the expression of SQSTM1 protein] (PMID 32619457)
- Resveratrol inhibits the reaction [Hydrogen Peroxide results in increased expression of SQSTM1 protein] (PMID 24889822)
- Resveratrol promotes the reaction [Glucose results in increased expression of SQSTM1 protein] (PMID 28713934)
- Resveratrol promotes the reaction [manganese chloride results in increased expression of SQSTM1 protein] (PMID 29222055)
- sirtinol inhibits the reaction [Resveratrol inhibits the reaction [Hydrogen Peroxide results in increased expression of SQSTM1 protein]] (PMID 24889822)
- Resveratrol inhibits the reaction [1-palmitoyl-2-(5-oxovaleroyl)-sn-glycero-3-phosphorylcholine results in increased phosphorylation of SRC protein] (PMID 24079413)
- Resveratrol inhibits the reaction [dinitrophenyl-human serum albumin conjugate results in increased activity of SRC protein] (PMID 26621445)
- Resveratrol inhibits the reaction [Testosterone results in increased expression of SRD5A2 mRNA] (PMID 25714330)
- dorsomorphin inhibits the reaction [Resveratrol metabolite inhibits the reaction [T0901317 results in increased expression of SREBF1 mRNA]] (PMID 24633463)
- [Fenofibrate co-treated with Resveratrol] inhibits the reaction [Fructose results in increased expression of SREBF1 mRNA] (PMID 26973390)
- Resveratrol inhibits the reaction [Ethanol results in increased acetylation of and results in increased activity of SREBF1 protein] (PMID 18239056)
- Resveratrol inhibits the reaction [Fructose results in increased expression of SREBF1 mRNA] (PMID 26973390)
- Resveratrol inhibits the reaction [High Fructose Corn Syrup results in increased expression of SREBF1 mRNA] (PMID 25238689)
- Resveratrol inhibits the reaction [T0901317 results in increased metabolism of SREBF1 protein] (PMID 24633463)
- Resveratrol metabolite inhibits the reaction [T0901317 results in increased expression of SREBF1 mRNA] (PMID 24633463)
- Resveratrol metabolite inhibits the reaction [T0901317 results in increased metabolism of SREBF1 protein] (PMID 24633463)
- Resveratrol inhibits the reaction [Fluoxetine results in decreased expression of STAR mRNA] (PMID 26348076)
- Resveratrol inhibits the reaction [[Oxygen deficiency co-treated with Glucose deficiency co-treated with Oxygen] results in increased expression of STAT3 mRNA] (PMID 23421680)
- Resveratrol inhibits the reaction [[Oxygen deficiency co-treated with Glucose deficiency co-treated with Oxygen] results in increased expression of STAT3 protein] (PMID 23421680)
- Resveratrol inhibits the reaction [Dibutyl Phthalate results in increased phosphorylation of STAT6 protein] (PMID 33254669)
- Resveratrol inhibits the reaction [4-hydroxy-2-nonenal binds to STK11 protein] (PMID 19289642)
- Resveratrol inhibits the reaction [4-hydroxy-2-nonenal results in decreased activity of STK11 protein] (PMID 19289642)
- Resveratrol inhibits the reaction [4-hydroxy-2-nonenal results in decreased expression of STK11 protein modified form] (PMID 19289642)
- Resveratrol inhibits the reaction [[Streptozocin co-treated with Niacinamide] results in decreased expression of STX4 mRNA] (PMID 25999625)
- [Resveratrol co-treated with Streptozocin] results in decreased expression of SULT1C2 mRNA (PMID 25905778)
- Resveratrol results in decreased phosphorylation of and results in decreased activity of SYK protein (PMID 23514766)
- Resveratrol inhibits the reaction [Oxidopamine results in decreased expression of SYP protein] (PMID 34302886)
- Resveratrol affects the reaction [Benzo(a)pyrene affects the expression of TFAM mRNA] (PMID 32619457)
- Resveratrol affects the reaction [Benzo(a)pyrene affects the expression of TFAM protein] (PMID 32619457)
- Resveratrol inhibits the reaction [Dietary Fats results in decreased expression of TFAM mRNA] (PMID 21632075)
- Resveratrol inhibits the reaction [Rotenone results in decreased expression of TFAM mRNA] (PMID 26770656)
- Resveratrol inhibits the reaction [Rotenone results in decreased expression of TFAM protein] (PMID 26770656)
- [Fenofibrate co-treated with Resveratrol] inhibits the reaction [Fructose results in increased expression of TGFB1 mRNA] (PMID 26973390)
- [Resveratrol co-treated with raspberry ketone] inhibits the reaction [Carbon Tetrachloride results in increased expression of TGFB1 mRNA] (PMID 37009719)
- Resveratrol inhibits the reaction [bisphenol A analog results in increased expression of TGFB1 protein] (PMID 33582552)
- Resveratrol inhibits the reaction [Bleomycin results in increased expression of TGFB1 protein] (PMID 17035056)
- Resveratrol inhibits the reaction [Carbon Tetrachloride results in increased expression of TGFB1 mRNA] (PMID 37009719)
- Resveratrol inhibits the reaction [Carbon Tetrachloride results in increased secretion of TGFB1 protein] (PMID 17429801)
- Resveratrol inhibits the reaction [Dimethylnitrosamine results in increased expression of TGFB1 mRNA] (PMID 20422370)
- Resveratrol inhibits the reaction [Doxorubicin results in increased expression of TGFB1] (PMID 24939721)
- Resveratrol inhibits the reaction [Fructose results in increased expression of TGFB1 mRNA] (PMID 26973390)
- Resveratrol inhibits the reaction [Glucose results in increased expression of TGFB1 protein] (PMID 25559857, 26891083)
- Resveratrol inhibits the reaction [Streptozocin results in increased expression of TGFB1 protein] (PMID 21300041)
- [Streptozocin co-treated with Resveratrol co-treated with Ramipril] results in increased expression of TGFB1 protein (PMID 31062909)
- [Streptozocin co-treated with Resveratrol] results in increased expression of TGFB1 protein (PMID 31062909)
- [Streptozocin co-treated with Resveratrol co-treated with Ramipril] results in decreased expression of TGFBR3 protein (PMID 31062909)
- Resveratrol inhibits the reaction [Oxidopamine results in decreased expression of TH protein] (PMID 34302886)
- [Resveratrol co-treated with Streptozocin] results in increased expression of THBD mRNA (PMID 25905778)
- [raspberry ketone co-treated with Resveratrol] inhibits the reaction [Carbon Tetrachloride results in increased expression of TIMP1 protein] (PMID 37009719)
- Resveratrol affects the reaction [lipopolysaccharide, Escherichia coli O111 B4 results in increased expression of TIMP1 mRNA] (PMID 15734790)
- [Resveratrol co-treated with Streptozocin] results in increased expression of TIMP1 mRNA (PMID 25905778)
- Resveratrol inhibits the reaction [Carbon Tetrachloride results in increased expression of TIMP1 protein] (PMID 37009719)
- Resveratrol inhibits the reaction [[[Oxygen deficiency co-treated with Blood Glucose deficiency] co-treated with [Oxygen co-treated with Blood Glucose]] results in increased expression of TLR4 protein] (PMID 27064547)
- Resveratrol inhibits the reaction [[Oxygen deficiency co-treated with Oxygen] results in increased expression of TLR4 mRNA] (PMID 27064547)
- Resveratrol inhibits the reaction [[Oxygen deficiency co-treated with Oxygen] results in increased expression of TLR4 protein] (PMID 27064547)
- [Resveratrol co-treated with Streptozocin] results in increased expression of TMED3 mRNA (PMID 25905778)
- [Resveratrol co-treated with Streptozocin] results in increased expression of TMSB10 mRNA (PMID 25905778)
- chromium mesoporphyrin inhibits the reaction [Resveratrol results in decreased expression of TNF protein] (PMID 21192278)
- [Dietary Fats co-treated with Resveratrol] affects the expression of TNF mRNA (PMID 26055348)
- [Fenofibrate co-treated with Resveratrol] inhibits the reaction [Fructose results in increased expression of and results in increased secretion of TNF protein] (PMID 26973390)
- [Fish Oils co-treated with Resveratrol] inhibits the reaction [Dietary Fats results in increased expression of TNF protein] (PMID 23551926)
- Fulvestrant inhibits the reaction [Resveratrol results in decreased expression of TNF protein] (PMID 21192278)
- Leuprolide inhibits the reaction [Resveratrol results in decreased expression of TNF protein] (PMID 25462211)
- Resveratrol affects the reaction [lipopolysaccharide, Escherichia coli O111 B4 results in increased expression of TNF mRNA] (PMID 15734790)
- Resveratrol analog inhibits the reaction [Lipopolysaccharides results in increased expression of TNF protein] (PMID 18513711)
- [Resveratrol co-treated with raspberry ketone] inhibits the reaction [Carbon Tetrachloride results in increased expression of TNF mRNA] (PMID 37009719)
- Resveratrol inhibits the reaction [1-Naphthylisothiocyanate results in increased expression of TNF protein] (PMID 25418378)
- Resveratrol inhibits the reaction [Ammonia results in increased secretion of TNF protein] (PMID 23284918)
- Resveratrol inhibits the reaction [bisphenol A results in decreased expression of TNF protein] (PMID 37570835)
- Resveratrol inhibits the reaction [Bleomycin results in increased expression of TNF protein] (PMID 17035056)
- Resveratrol inhibits the reaction [Carbon Tetrachloride results in increased expression of TNF mRNA] (PMID 37009719)
- Resveratrol inhibits the reaction [chromium hexavalent ion results in increased expression of TNF protein] (PMID 35024197)
- Resveratrol inhibits the reaction [Cisplatin results in increased expression of TNF protein] (PMID 33587916)
- Resveratrol inhibits the reaction [Dietary Fats results in increased expression of TNF protein] (PMID 23551926, 25025298, 26055348)
- Resveratrol inhibits the reaction [Dimethylnitrosamine results in increased expression of TNF mRNA] (PMID 20422370)
- Resveratrol inhibits the reaction [dinitrophenyl-human serum albumin conjugate results in increased secretion of TNF protein] (PMID 26621445)
- Resveratrol inhibits the reaction [Doxorubicin results in increased expression of TNF] (PMID 24939721)
- Resveratrol inhibits the reaction [Ethanol results in increased expression of TNF] (PMID 23422878)
- Resveratrol inhibits the reaction [Fenitrothion results in increased expression of TNF protein] (PMID 34968465)
- Resveratrol inhibits the reaction [Fructose results in increased expression of and results in increased secretion of TNF protein] (PMID 26973390)
- Resveratrol inhibits the reaction [Fructose results in increased expression of TNF protein] (PMID 25108154)
- Resveratrol inhibits the reaction [Hydrogen Peroxide results in increased secretion of TNF protein] (PMID 23691207)
- Resveratrol inhibits the reaction [Ifosfamide results in increased secretion of TNF protein] (PMID 17481685)
- Resveratrol inhibits the reaction [Leuprolide results in decreased expression of TNF protein] (PMID 25462211)
- Resveratrol inhibits the reaction [lipopolysaccharide, E coli O55-B5 results in increased expression of TNF protein] (PMID 15971681)
- Resveratrol inhibits the reaction [lipopolysaccharide, Escherichia coli O111 B4 results in increased expression of TNF protein] (PMID 15734790)
- Resveratrol inhibits the reaction [Lipopolysaccharides results in increased expression of and results in increased secretion of TNF protein] (PMID 9581680)
- Resveratrol inhibits the reaction [Lipopolysaccharides results in increased expression of TNF protein] (PMID 15589480, 18513711)
- Resveratrol inhibits the reaction [Methotrexate results in increased expression of TNF] (PMID 26517535)
- Resveratrol inhibits the reaction [Methotrexate results in increased expression of TNF protein] (PMID 20816014)
- Resveratrol inhibits the reaction [Morphine results in increased expression of TNF mRNA] (PMID 22713680)
- Resveratrol inhibits the reaction [[Niacinamide co-treated with Streptozocin] results in increased expression of TNF protein] (PMID 20307516)
- Resveratrol inhibits the reaction [Oxidopamine results in increased expression of TNF protein] (PMID 34302886)
- Resveratrol inhibits the reaction [[[Oxygen deficiency co-treated with Blood Glucose deficiency] co-treated with [Oxygen co-treated with Blood Glucose]] results in increased secretion of TNF protein] (PMID 27064547)
- Resveratrol inhibits the reaction [[Oxygen deficiency co-treated with Oxygen] results in increased secretion of TNF protein] (PMID 27064547)
- Resveratrol inhibits the reaction [Palmitic Acid results in increased expression of TNF mRNA] (PMID 25108154)
- Resveratrol inhibits the reaction [Rotenone results in increased expression of TNF mRNA] (PMID 23593274)
- Resveratrol inhibits the reaction [Smoke results in increased secretion of TNF protein] (PMID 17041012)
- Resveratrol inhibits the reaction [[Streptozocin co-treated with Niacinamide] results in increased expression of TNF protein] (PMID 21439372)
- Resveratrol inhibits the reaction [Streptozocin results in increased expression of TNF protein] (PMID 24513509)
- Resveratrol inhibits the reaction [sulfoxaflor results in increased expression of TNF protein] (PMID 33733559)
- Resveratrol inhibits the reaction [Taurocholic Acid results in increased expression of TNF protein] (PMID 16389574)
- Resveratrol inhibits the reaction [Tobacco Smoke Pollution results in increased expression of TNF mRNA] (PMID 18424637)
- Resveratrol inhibits the reaction [Trinitrobenzenesulfonic Acid results in increased expression of TNF protein] (PMID 16474422)
- Resveratrol promotes the reaction [Acetic Acid results in increased expression of TNF protein] (PMID 11376495)
- SB 203580 inhibits the reaction [Resveratrol results in decreased expression of TNF protein] (PMID 21192278)
- Resveratrol inhibits the reaction [[cocoa butter co-treated with Cholesterol, Dietary co-treated with Cholates] results in increased expression of TNFAIP3 protein] (PMID 25814186)
- Resveratrol inhibits the reaction [acetamiprid results in increased expression of TNNI3 protein] (PMID 39067744)
- N-(2-cyclohexyloxy-4-nitrophenyl)methanesulfonamide inhibits the reaction [Resveratrol results in increased phosphorylation of TP53 protein] (PMID 17984113)
- Resveratrol inhibits the reaction [Cadmium Chloride results in increased acetylation of TP53 protein] (PMID 36493885)
- Resveratrol inhibits the reaction [Cadmium Chloride results in increased expression of TP53 mRNA] (PMID 24492640)
- Resveratrol inhibits the reaction [Cadmium Chloride results in increased expression of TP53 protein] (PMID 36493885)
- Resveratrol inhibits the reaction [Estradiol results in decreased expression of TP53 protein] (PMID 24894866)
- Resveratrol inhibits the reaction [Fenitrothion results in increased expression of TP53 protein] (PMID 34968465)
- Resveratrol inhibits the reaction [Methylnitronitrosoguanidine results in increased acetylation of TP53 protein] (PMID 17147953)
- Resveratrol inhibits the reaction [Streptozocin results in increased expression of TP53 protein] (PMID 23792339)
